Caption: A representation of the canonical HH signaling in the presence and absence of a HH ligand. (A) With the ligands absent, PTCH prevents SMO from translocating to the primary cilium. In the absence of SMO, the full-length forms of GLI2 and GLI3 are phosphorylated by PKA, and then processed into their repressor forms, which inhibit downstream transcription. (B) When ligands are present, they are bound by PTCH and both are internalized and degraded. This allows the translocation of SMO to the tip of the primary cilium, where it processes the full-length forms of the GLI proteins into their activator forms, which then promote transcription of downstream targets in the nucleus. Created in BioRender.
Paper: The hedgehog pathway in hematopoiesis and hematological malignancy. Tucker Lemos, et al. Front Oncol. 2022;12:960943. PMC9453489, F1
Pathway figure: Hedgehog pathway in hematopoiesis and hematological malignancy
